# 2 IPA imine <=> Protodeoxyviolaceinic acid
KEGG reaction R11131

Equation
2 IPA imine <=> Protodeoxyviolaceinic acid

Compounds
IPA imine (C21124, C11H10N2O2)
Protodeoxyviolaceinic acid (C21131, C21H15N3O2)

Substrate-product pairs
IPA imine / Protodeoxyviolaceinic acid (RC03364)

Pathways
Staurosporine biosynthesis (map00404)
Metabolic pathways (map01100)
Biosynthesis of secondary metabolites (map01110)

Modules
Violacein biosynthesis, tryptophan => violacein (M00808)

Orthologs
violacein biosynthesis protein VioB (vioB, K20087)
violacein biosynthesis protein VioE (vioE, K20088)

Comment
unclear reaction
